PMID:31560728_LN_enabled by Zpbp2 Mmus
GO-CAM causal activity model. Organism: Mus musculus.

Steps, upstream to downstream:
1. activity of Zpbp2 [mutant phenotype: PMID 31560728]
   is causally upstream of or within step 2 (circadian regulation of gene expression) [mutant phenotype: PMID 31560728]

2. circadian regulation of gene expression
   input: Nr1d1 [PMID 31560728]
   occurs in: lung [PMID 31560728]

3. activity of Zpbp2 [mutant phenotype: PMID 31560728]
   is causally upstream of or within step 4 (circadian regulation of gene expression) [mutant phenotype: PMID 31560728]

4. circadian regulation of gene expression
   input: Ormdl3 [PMID 31560728]
   occurs in: liver [PMID 31560728]

5. activity of Zpbp2 [mutant phenotype: PMID 31560728]
   is causally upstream of or within step 6 (circadian regulation of gene expression) [mutant phenotype: PMID 31560728]

6. circadian regulation of gene expression
   input: Nr1d1 [PMID 31560728]
   occurs in: ileum [PMID 31560728]

Gene products: Nr1d1, Ormdl3, Zpbp2